P38 MAPK signaling pathway
The use of variations in proteomes to predict, prevent, and personalize treatment for clinically nonfunctional pituitary adenomas. Xianquan Zhan, et al. EPMA J. 2010 Sep;1(3):439-459. PMC3405333, F11

The p38 MAPK signaling pathway. A gray label denotes an identified protein. The various shapes of nodes denote the different functions. A duplicated shape means this node contains multiple components. An arrow denotes the pathway direction. A line with a small circle denotes a biological result. Reproduced from Zhan and Desiderio [], with permission from BioMed Central open access journal; copyright remains with the authors

Automatic matches of the figure's words to Homo sapiens gene names (unchecked): TNF, TRAF2, TRAF6, MAX, ATE1, ATF2, SRF, ELK1
